ModelSEED biochemistry: EC 1.6.5 (part 1 of 2)

250 reactions.

2 H+ + mql7 <=> Menaquinol
  rll_609, rxn06287; EC 1.6.5.-; not balanced as written (CI:-2)
Phytonadiol => 2 H+ + Vitamin K1
  rxn06494, rxn06494; EC 1.6.5.-; not balanced as written (CI:-2)
NADH + H+ + Pyrene-4,5-dione <=> NAD + 4,5-Dihydroxypyrene
  R09219, rxn16081; EC 1.6.5.-; dG'0 3.3 +/- 0.2 kcal/mol (eQuilibrator); KEGG R09219
NADH + H+ + Ubiquinones <=> NAD + Ubiquinols
  dihydronicotinamide adenine dinucleotide-coenzyme Q reductase, rxn20240; EC 1.6.5.-, 1.6.5.3, 1.6.5.9; MetaCyc NADH-DEHYDROG-A-RXN, RXN0-5330; also called Complex I dehydrogenase; DPNH-coenzyme Q reductase; DPNH-ubiquinone reductase; NADH coenzyme Q1 reductase
NADH + H+ + Ubiquinones <=> NAD + Ubiquinols
  dihydronicotinamide adenine dinucleotide-coenzyme Q reductase, rxn20247; EC 1.6.5.-, 1.6.5.3, 1.6.5.9; MetaCyc NADH-DEHYDROG-A-RXN, RXN0-5330; also called Complex I dehydrogenase; DPNH-coenzyme Q reductase; DPNH-ubiquinone reductase; NADH coenzyme Q1 reductase; obsolete duplicate of rxn20240, rxn20254, rxn28005, rxn28008, rxn38176, rxn38178
NADH + H+ + Ubiquinones <=> NAD + Ubiquinols
  dihydronicotinamide adenine dinucleotide-coenzyme Q reductase, rxn20254; EC 1.6.5.-, 1.6.5.3, 1.6.5.9; MetaCyc NADH-DEHYDROG-A-RXN, RXN0-5330; also called Complex I dehydrogenase; DPNH-coenzyme Q reductase; DPNH-ubiquinone reductase; NADH coenzyme Q1 reductase; obsolete duplicate of rxn20240, rxn20247, rxn28005, rxn28008, rxn38176, rxn38178
NADPH + 3 H+ + 2 Ascorbate radical => NADP + 2 L-Ascorbate
  monodehydroascorbate reductase (NADPH), rxn23859; EC 1.6.5.-, 1.6.5.4; MetaCyc RXN-3522
NADP + methyl-1,4-benzoquinol => NADPH + 3 H+ + methyl-1,4-benzoquinone
  RXN0-5387.c, rxn26316; EC 1.6.5.-; MetaCyc RXN0-5387; not balanced as written (CI:-2)
NADH + H+ + Menaquinones <=> NAD + Menaquinols
  RXN0-5388.c, rxn26317; EC 1.6.5.-; MetaCyc RXN0-5388, RXN0-7123
NADH + H+ + Menaquinones <=> NAD + Menaquinols
  RXN0-5388.p, rxn26318; EC 1.6.5.-; MetaCyc RXN0-5388, RXN0-7123; obsolete duplicate of rxn26317
NADH + H+ + Ubiquinones <=> NAD + Ubiquinols
  dihydronicotinamide adenine dinucleotide-coenzyme Q reductase, rxn28005; EC 1.6.5.-, 1.6.5.3, 1.6.5.9; MetaCyc NADH-DEHYDROG-A-RXN, RXN0-5330; also called Complex I dehydrogenase; DPNH-coenzyme Q reductase; DPNH-ubiquinone reductase; NADH coenzyme Q1 reductase; obsolete duplicate of rxn20240, rxn20247, rxn20254, rxn28008, rxn38176, rxn38178
NADH + H+ + Ubiquinones <=> NAD + Ubiquinols
  dihydronicotinamide adenine dinucleotide-coenzyme Q reductase, rxn28008; EC 1.6.5.-, 1.6.5.3, 1.6.5.9; MetaCyc NADH-DEHYDROG-A-RXN, RXN0-5330; also called Complex I dehydrogenase; DPNH-coenzyme Q reductase; DPNH-ubiquinone reductase; NADH coenzyme Q1 reductase; obsolete duplicate of rxn20240, rxn20247, rxn20254, rxn28005, rxn38176, rxn38178
NADPH + 3 H+ + 2 Ascorbate radical => NADP + 2 L-Ascorbate
  RXN-3522.m, rxn28273; EC 1.6.5.-, 1.6.5.4; MetaCyc RXN-3522; also called monodehydroascorbate reductase (NADPH); obsolete duplicate of rxn23859, rxn31802, rxn31814
NADPH + 3 H+ + 2 Ascorbate radical => NADP + 2 L-Ascorbate
  RXN-3522, rxn31802; EC 1.6.5.-, 1.6.5.4; MetaCyc RXN-3522; also called monodehydroascorbate reductase (NADPH); obsolete duplicate of rxn23859, rxn28273, rxn31814
NADPH + 3 H+ + 2 Ascorbate radical => NADP + 2 L-Ascorbate
  RXN-3522, rxn31814; EC 1.6.5.-, 1.6.5.4; MetaCyc RXN-3522; also called monodehydroascorbate reductase (NADPH); obsolete duplicate of rxn23859, rxn28273, rxn31802
NADH + H+ + Ubiquinones <=> NAD + Ubiquinols
  NADH dehydrogenase (ubiquinone), rxn38176; EC 1.6.5.-, 1.6.5.3, 1.6.5.9; MetaCyc NADH-DEHYDROG-A-RXN, RXN0-5330; also called Complex I dehydrogenase; DPNH-coenzyme Q reductase; DPNH-ubiquinone reductase; NADH coenzyme Q1 reductase; obsolete duplicate of rxn20240, rxn20247, rxn20254, rxn28005, rxn28008, rxn38178
NADH + H+ + Ubiquinones <=> NAD + Ubiquinols
  NADH dehydrogenase (ubiquinone), rxn38178; EC 1.6.5.-, 1.6.5.3, 1.6.5.9; MetaCyc NADH-DEHYDROG-A-RXN, RXN0-5330; also called Complex I dehydrogenase; DPNH-coenzyme Q reductase; DPNH-ubiquinone reductase; NADH coenzyme Q1 reductase; obsolete duplicate of rxn20240, rxn20247, rxn20254, rxn28005, rxn28008, rxn38176
NADH + H+ + Menaquinone 7 <=> NAD + mql7
  quinone reductase, rxn05747; EC 1.6.5.2, 1.6.5.3; MetaCyc NQOR-RXN; BiGG NADH4; also called DT-diaphorase; NAD(P)H dehydrogenase; NAD(P)H dehydrogenase (quinone); NAD(P)H menadione reductase; not balanced as written (MI:C:-25/H:-42)
NADH + H+ + Vitamin K <=> NAD + Reduced Vitamin K
  NADH:(quinone-acceptor) oxidoreductase, rxn06429; EC 1.6.5.2; KEGG R03643
NADH + H+ + Chinone => NAD + Quinol
  NADH:quinone oxidoreductase, rxn07251; EC 1.6.5.2; KEGG R07358; Rhea 60660, 60661, 60662, 60663; also called R_NADH_quinone_oxidoreductase
NADH + H+ + Ubiquinone-8 => NAD + Ubiquinol-8
  dihydronicotinamide adenine dinucleotide-coenzyme Q reductase, rxn08975; EC 1.6.5.2, 1.6.5.3, 1.6.5.9; MetaCyc NADH-DEHYDROG-A-RXN, NQOR-RXN, RXN0-5330; BiGG NADH12, NADH5; Rhea 29107, 29108, 29109, 29110; also called DPNH-coenzyme Q reductase; DPNH-ubiquinone reductase; DT-diaphorase; NAD(P)H dehydrogenase
NADH + H+ + 2-Demethylmenaquinone 8 <=> NAD + 2-Demethylmenaquinol 8
  quinone reductase, rxn08976; EC 1.6.5.2, 1.6.5.3; MetaCyc NQOR-RXN; BiGG NADH9; Rhea 30507, 30508, 30509, 30510; also called DT-diaphorase; NAD(P)H dehydrogenase; NAD(P)H dehydrogenase (quinone); NAD(P)H menadione reductase
NADPH + H+ + Ubiquinone-8 => NADP + Ubiquinol-8
  quinone reductase, rxn08977; EC 1.6.5.2, 1.6.99.6; MetaCyc NQOR-RXN, RXN0-271; BiGG NADPHQR2; Rhea 29111, 29112, 29113, 29114; also called DT-diaphorase; NAD(P)H dehydrogenase; NAD(P)H dehydrogenase (quinone); NAD(P)H menadione reductase
NADPH + H+ + 2-Demethylmenaquinone 8 <=> NADP + 2-Demethylmenaquinol 8
  quinone reductase, rxn08979; EC 1.6.5.2, 1.6.99.6; MetaCyc NQOR-RXN, RXN0-271; BiGG NADPHQR4; Rhea 30511, 30512, 30513, 30514; also called DT-diaphorase; NAD(P)H dehydrogenase; NAD(P)H dehydrogenase (quinone); NAD(P)H menadione reductase
NADH + H+ + Ubiquinone-6 => NAD + Ubiquinol-6
  Complex I dehydrogenase, rxn09523; EC 1.6.5.2, 1.6.5.3, 1.6.5.9; MetaCyc NQOR-RXN, RXN0-5330-YEAST; BiGG NADH2-u6m; also called DT-diaphorase; NAD(P)H dehydrogenase; NAD(P)H dehydrogenase (quinone); NAD(P)H menadione reductase
NADPH + H+ + Menaquinone6 <=> NADP + Menaquinol6
  quinone reductase, rxn10995; EC 1.6.5.2; MetaCyc NQOR-RXN; also called DT-diaphorase; NAD(P)H dehydrogenase; NAD(P)H dehydrogenase (quinone); NAD(P)H menadione reductase
NADH + H+ + mql7 <=> NAD + Menaquinol
  NADH:menaquinone oxidoreductase, rxn11156; EC 1.6.5.2; KEGG R02964
Vitamin K1 + AH2 <=> A + Phytonadiol
  NADH:phylloquinone oxidoreductase, rxn11994; EC 1.6.5.2; KEGG R03816; MetaCyc NQOR-RXN; also called DT-diaphorase; NAD(P)H dehydrogenase; NAD(P)H dehydrogenase (quinone); NAD(P)H menadione reductase; not balanced as written (MI:H:2/N:1/R:1)
NADH + H+ + Ubiquinone-8 => NAD + Ubiquinol-8
  dihydronicotinamide adenine dinucleotide-coenzyme Q reductase, rxn20249; EC 1.6.5.2, 1.6.5.3, 1.6.5.9; MetaCyc NADH-DEHYDROG-A-RXN, NQOR-RXN, RXN0-5330; BiGG NADH12, NADH5; Rhea 29107, 29108, 29109, 29110; also called DPNH-coenzyme Q reductase; DPNH-ubiquinone reductase; DT-diaphorase; NAD(P)H dehydrogenase; obsolete duplicate of rxn08975, rxn36776, rxn36919, rxn37813, rxn38177, rxn38179
H+ + NADH-P-OR-NOP + Quinones <=> NAD-P-OR-NOP + Reduced-Quinones
  quinone reductase, rxn20291; EC 1.6.5.2; MetaCyc NQOR-RXN; also called DT-diaphorase; NAD(P)H dehydrogenase; NAD(P)H dehydrogenase (quinone); NAD(P)H menadione reductase
H+ + NADH-P-OR-NOP + Quinones <=> NAD-P-OR-NOP + Reduced-Quinones
  quinone reductase, rxn20367; EC 1.6.5.2; MetaCyc NQOR-RXN; also called DT-diaphorase; NAD(P)H dehydrogenase; NAD(P)H dehydrogenase (quinone); NAD(P)H menadione reductase; obsolete duplicate of rxn20291
H+ + Plastoquinone A + NADH-P-OR-NOP <=> Plastoquinol-9 + NAD-P-OR-NOP
  NAD(P)H dehydrogenase (plastoquinone), rxn22764; EC 1.6.5.2; MetaCyc RXN-12303
NADH + H+ + Chinone => NAD + Quinol
  R_NADH_quinone_oxidoreductase, rxn31517; EC 1.6.5.2; KEGG R07358; Rhea 60660, 60661, 60662, 60663; also called NADH:quinone oxidoreductase; obsolete duplicate of rxn07251
NADH + H+ + Ubiquinone-9 => NAD + ubiquinol(9)
  dihydronicotinamide adenine dinucleotide-coenzyme Q reductase, rxn36772; EC 1.6.5.2, 1.6.5.3; MetaCyc NADH-DEHYDROG-A-RXN, NQOR-RXN, RXN0-5330; also called Complex I dehydrogenase; DPNH-coenzyme Q reductase; DPNH-ubiquinone reductase; DT-diaphorase
NADH + H+ + Ubidecarenone => NAD + ubiquinol(10)
  dihydronicotinamide adenine dinucleotide-coenzyme Q reductase, rxn36773; EC 1.6.5.2, 1.6.5.3; MetaCyc NADH-DEHYDROG-A-RXN, NQOR-RXN, RXN0-5330; Rhea 61984, 61985, 61986, 61987; also called Complex I dehydrogenase; DPNH-coenzyme Q reductase; DPNH-ubiquinone reductase; DT-diaphorase
NADH + H+ + Ubiquinone-9 => NAD + ubiquinol(9)
  dihydronicotinamide adenine dinucleotide-coenzyme Q reductase, rxn36774; EC 1.6.5.2, 1.6.5.3; MetaCyc NADH-DEHYDROG-A-RXN, NQOR-RXN, RXN0-5330; also called Complex I dehydrogenase; DPNH-coenzyme Q reductase; DPNH-ubiquinone reductase; DT-diaphorase; obsolete duplicate of rxn36772, rxn36777, rxn36921, rxn37607
NADH + H+ + Ubidecarenone => NAD + ubiquinol(10)
  dihydronicotinamide adenine dinucleotide-coenzyme Q reductase, rxn36775; EC 1.6.5.2, 1.6.5.3; MetaCyc NADH-DEHYDROG-A-RXN, NQOR-RXN, RXN0-5330; Rhea 61984, 61985, 61986, 61987; also called Complex I dehydrogenase; DPNH-coenzyme Q reductase; DPNH-ubiquinone reductase; DT-diaphorase; obsolete duplicate of rxn36773, rxn36778, rxn36923, rxn38900
NADH + H+ + Ubiquinone-8 => NAD + Ubiquinol-8
  dihydronicotinamide adenine dinucleotide-coenzyme Q reductase, rxn36776; EC 1.6.5.2, 1.6.5.3, 1.6.5.9; MetaCyc NADH-DEHYDROG-A-RXN, NQOR-RXN, RXN0-5330; BiGG NADH12, NADH5; Rhea 29107, 29108, 29109, 29110; also called DPNH-coenzyme Q reductase; DPNH-ubiquinone reductase; DT-diaphorase; NAD(P)H dehydrogenase; obsolete duplicate of rxn08975, rxn20249, rxn36919, rxn37813, rxn38177, rxn38179
NADH + H+ + Ubiquinone-9 => NAD + ubiquinol(9)
  dihydronicotinamide adenine dinucleotide-coenzyme Q reductase, rxn36777; EC 1.6.5.2, 1.6.5.3; MetaCyc NADH-DEHYDROG-A-RXN, NQOR-RXN, RXN0-5330; also called Complex I dehydrogenase; DPNH-coenzyme Q reductase; DPNH-ubiquinone reductase; DT-diaphorase; obsolete duplicate of rxn36772, rxn36774, rxn36921, rxn37607
NADH + H+ + Ubidecarenone => NAD + ubiquinol(10)
  dihydronicotinamide adenine dinucleotide-coenzyme Q reductase, rxn36778; EC 1.6.5.2, 1.6.5.3; MetaCyc NADH-DEHYDROG-A-RXN, NQOR-RXN, RXN0-5330; Rhea 61984, 61985, 61986, 61987; also called Complex I dehydrogenase; DPNH-coenzyme Q reductase; DPNH-ubiquinone reductase; DT-diaphorase; obsolete duplicate of rxn36773, rxn36775, rxn36923, rxn38900
NADPH + H+ + 2-Hexaprenyl-3-methyl-6-methoxy-1,4-benzoquinone => NADP + 2-hexaprenyl-3-methyl-6-methoxy-1,4-benzoquinol
  quinone reductase, rxn36779; EC 1.6.5.2; MetaCyc NQOR-RXN; also called DT-diaphorase; NAD(P)H dehydrogenase; NAD(P)H dehydrogenase (quinone); NAD(P)H menadione reductase
NADH + H+ + 2-Hexaprenyl-3-methyl-6-methoxy-1,4-benzoquinone => NAD + 2-hexaprenyl-3-methyl-6-methoxy-1,4-benzoquinol
  quinone reductase, rxn36780; EC 1.6.5.2; MetaCyc NQOR-RXN; also called DT-diaphorase; NAD(P)H dehydrogenase; NAD(P)H dehydrogenase (quinone); NAD(P)H menadione reductase
NADPH + H+ + 2-Hexaprenyl-6-methoxy-1,4-benzoquinone => NADP + 2-methoxy-6-all trans-hexaprenyl-2-methoxy-1,4-benzoquinol
  quinone reductase, rxn36781; EC 1.6.5.2; MetaCyc NQOR-RXN; also called DT-diaphorase; NAD(P)H dehydrogenase; NAD(P)H dehydrogenase (quinone); NAD(P)H menadione reductase
NADH + H+ + 2-Hexaprenyl-6-methoxy-1,4-benzoquinone => NAD + 2-methoxy-6-all trans-hexaprenyl-2-methoxy-1,4-benzoquinol
  quinone reductase, rxn36782; EC 1.6.5.2; MetaCyc NQOR-RXN; also called DT-diaphorase; NAD(P)H dehydrogenase; NAD(P)H dehydrogenase (quinone); NAD(P)H menadione reductase
NADPH + H+ + Vitamin K1 <=> NADP + Phytonadiol
  quinone reductase, rxn36783; EC 1.6.5.2; MetaCyc NQOR-RXN, RXN0-271; also called DT-diaphorase; NAD(P)H dehydrogenase; NAD(P)H dehydrogenase (quinone); NAD(P)H menadione reductase
NADPH + p-Benzosemiquinone <=> NADP + Quinol
  quinone reductase, rxn36784; EC 1.6.5.2; MetaCyc NQOR-RXN; also called DT-diaphorase; NAD(P)H dehydrogenase; NAD(P)H dehydrogenase (quinone); NAD(P)H menadione reductase; not balanced as written (CI:1)
NADH + p-Benzosemiquinone <=> NAD + Quinol
  quinone reductase, rxn36785; EC 1.6.5.2; MetaCyc NQOR-RXN; also called DT-diaphorase; NAD(P)H dehydrogenase; NAD(P)H dehydrogenase (quinone); NAD(P)H menadione reductase; not balanced as written (CI:1)
NADPH + beta-Tocopherol <=> NADP + H+ + 2,3-Dimethyl-5-phytylquinol
  quinone reductase, rxn36786; EC 1.6.5.2; MetaCyc NQOR-RXN; also called DT-diaphorase; NAD(P)H dehydrogenase; NAD(P)H dehydrogenase (quinone); NAD(P)H menadione reductase; not balanced as written (CI:2)
NADH + beta-Tocopherol <=> NAD + H+ + 2,3-Dimethyl-5-phytylquinol
  quinone reductase, rxn36787; EC 1.6.5.2; MetaCyc NQOR-RXN; also called DT-diaphorase; NAD(P)H dehydrogenase; NAD(P)H dehydrogenase (quinone); NAD(P)H menadione reductase; not balanced as written (CI:2)
NADPH + H+ + 2-decaprenyl-6-methoxy-1,4-benzoquinone => NADP + 2-methoxy-6-all trans-decaprenyl-2-methoxy-1,4-benzoquinol
  quinone reductase, rxn36788; EC 1.6.5.2; MetaCyc NQOR-RXN; also called DT-diaphorase; NAD(P)H dehydrogenase; NAD(P)H dehydrogenase (quinone); NAD(P)H menadione reductase
NADH + H+ + 2-decaprenyl-6-methoxy-1,4-benzoquinone => NAD + 2-methoxy-6-all trans-decaprenyl-2-methoxy-1,4-benzoquinol
  quinone reductase, rxn36789; EC 1.6.5.2; MetaCyc NQOR-RXN; also called DT-diaphorase; NAD(P)H dehydrogenase; NAD(P)H dehydrogenase (quinone); NAD(P)H menadione reductase
NADPH + H+ + 2-nonaprenyl-6-methoxy-1,4-benzoquinone => NADP + 2-methoxy-6-all trans-nonaprenyl-2-methoxy-1,4-benzoquinol
  quinone reductase, rxn36790; EC 1.6.5.2; MetaCyc NQOR-RXN; also called DT-diaphorase; NAD(P)H dehydrogenase; NAD(P)H dehydrogenase (quinone); NAD(P)H menadione reductase
NADH + H+ + 2-nonaprenyl-6-methoxy-1,4-benzoquinone => NAD + 2-methoxy-6-all trans-nonaprenyl-2-methoxy-1,4-benzoquinol
  quinone reductase, rxn36791; EC 1.6.5.2; MetaCyc NQOR-RXN; also called DT-diaphorase; NAD(P)H dehydrogenase; NAD(P)H dehydrogenase (quinone); NAD(P)H menadione reductase
NADPH + H+ + 2-nonaprenyl-3-methyl-6-methoxy-1,4-benzoquinone => NADP + 2-nonaprenyl-3-methyl-6-methoxy-1,4-benzoquinol
  quinone reductase, rxn36792; EC 1.6.5.2; MetaCyc NQOR-RXN; also called DT-diaphorase; NAD(P)H dehydrogenase; NAD(P)H dehydrogenase (quinone); NAD(P)H menadione reductase
NADH + H+ + 2-nonaprenyl-3-methyl-6-methoxy-1,4-benzoquinone => NAD + 2-nonaprenyl-3-methyl-6-methoxy-1,4-benzoquinol
  quinone reductase, rxn36793; EC 1.6.5.2; MetaCyc NQOR-RXN; also called DT-diaphorase; NAD(P)H dehydrogenase; NAD(P)H dehydrogenase (quinone); NAD(P)H menadione reductase
NADPH + delta-Tocopherol => NADP + 7 H+ + 2-methyl-6-geranylgeranyl-1,4-benzoquinol
  quinone reductase, rxn36794; EC 1.6.5.2; MetaCyc NQOR-RXN; also called DT-diaphorase; NAD(P)H dehydrogenase; NAD(P)H dehydrogenase (quinone); NAD(P)H menadione reductase; not balanced as written (CI:8)
NADH + delta-Tocopherol => NAD + 7 H+ + 2-methyl-6-geranylgeranyl-1,4-benzoquinol
  quinone reductase, rxn36795; EC 1.6.5.2; MetaCyc NQOR-RXN; also called DT-diaphorase; NAD(P)H dehydrogenase; NAD(P)H dehydrogenase (quinone); NAD(P)H menadione reductase; not balanced as written (CI:8)
NADPH + H+ + DMK-6 <=> NADP + DMKH2-6
  quinone reductase, rxn36796; EC 1.6.5.2; MetaCyc NQOR-RXN; also called DT-diaphorase; NAD(P)H dehydrogenase; NAD(P)H dehydrogenase (quinone); NAD(P)H menadione reductase
NADH + H+ + DMK-6 <=> NAD + DMKH2-6
  quinone reductase, rxn36797; EC 1.6.5.2; MetaCyc NQOR-RXN; also called DT-diaphorase; NAD(P)H dehydrogenase; NAD(P)H dehydrogenase (quinone); NAD(P)H menadione reductase
NADPH + H+ + DMK-7 <=> NADP + DMKH2-7
  quinone reductase, rxn36798; EC 1.6.5.2; MetaCyc NQOR-RXN; also called DT-diaphorase; NAD(P)H dehydrogenase; NAD(P)H dehydrogenase (quinone); NAD(P)H menadione reductase
NADH + H+ + DMK-7 <=> NAD + DMKH2-7
  quinone reductase, rxn36799; EC 1.6.5.2; MetaCyc NQOR-RXN; also called DT-diaphorase; NAD(P)H dehydrogenase; NAD(P)H dehydrogenase (quinone); NAD(P)H menadione reductase
NADPH + H+ + DMK-9 <=> NADP + DMKH2-9
  quinone reductase, rxn36800; EC 1.6.5.2; MetaCyc NQOR-RXN; also called DT-diaphorase; NAD(P)H dehydrogenase; NAD(P)H dehydrogenase (quinone); NAD(P)H menadione reductase
NADH + H+ + DMK-9 <=> NAD + DMKH2-9
  quinone reductase, rxn36801; EC 1.6.5.2; MetaCyc NQOR-RXN; also called DT-diaphorase; NAD(P)H dehydrogenase; NAD(P)H dehydrogenase (quinone); NAD(P)H menadione reductase
NADPH + H+ + DMK-10 <=> NADP + DMKH2-10
  quinone reductase, rxn36802; EC 1.6.5.2; MetaCyc NQOR-RXN; also called DT-diaphorase; NAD(P)H dehydrogenase; NAD(P)H dehydrogenase (quinone); NAD(P)H menadione reductase
NADH + H+ + DMK-10 <=> NAD + DMKH2-10
  quinone reductase, rxn36803; EC 1.6.5.2; MetaCyc NQOR-RXN; also called DT-diaphorase; NAD(P)H dehydrogenase; NAD(P)H dehydrogenase (quinone); NAD(P)H menadione reductase
NADPH + H+ + DMK-11 <=> NADP + DMKH2-11
  quinone reductase, rxn36804; EC 1.6.5.2; MetaCyc NQOR-RXN; also called DT-diaphorase; NAD(P)H dehydrogenase; NAD(P)H dehydrogenase (quinone); NAD(P)H menadione reductase
NADH + H+ + DMK-11 <=> NAD + DMKH2-11
  quinone reductase, rxn36805; EC 1.6.5.2; MetaCyc NQOR-RXN; also called DT-diaphorase; NAD(P)H dehydrogenase; NAD(P)H dehydrogenase (quinone); NAD(P)H menadione reductase
NADPH + H+ + DMK-12 <=> NADP + demethylmenaquinol-12
  quinone reductase, rxn36806; EC 1.6.5.2; MetaCyc NQOR-RXN; also called DT-diaphorase; NAD(P)H dehydrogenase; NAD(P)H dehydrogenase (quinone); NAD(P)H menadione reductase
NADH + H+ + DMK-12 <=> NAD + demethylmenaquinol-12
  quinone reductase, rxn36807; EC 1.6.5.2; MetaCyc NQOR-RXN; also called DT-diaphorase; NAD(P)H dehydrogenase; NAD(P)H dehydrogenase (quinone); NAD(P)H menadione reductase
NADPH + H+ + DMK-13 <=> NADP + DMKH2-13
  quinone reductase, rxn36808; EC 1.6.5.2; MetaCyc NQOR-RXN; also called DT-diaphorase; NAD(P)H dehydrogenase; NAD(P)H dehydrogenase (quinone); NAD(P)H menadione reductase
NADH + H+ + DMK-13 <=> NAD + DMKH2-13
  quinone reductase, rxn36809; EC 1.6.5.2; MetaCyc NQOR-RXN; also called DT-diaphorase; NAD(P)H dehydrogenase; NAD(P)H dehydrogenase (quinone); NAD(P)H menadione reductase
NADH + H+ + Menaquinone6 <=> NAD + Menaquinol6
  quinone reductase, rxn36810; EC 1.6.5.2; MetaCyc NQOR-RXN; also called DT-diaphorase; NAD(P)H dehydrogenase; NAD(P)H dehydrogenase (quinone); NAD(P)H menadione reductase
NADPH + H+ + Menaquinone 7 <=> NADP + MKH2-7
  quinone reductase, rxn36811; EC 1.6.5.2; MetaCyc NQOR-RXN; also called DT-diaphorase; NAD(P)H dehydrogenase; NAD(P)H dehydrogenase (quinone); NAD(P)H menadione reductase
NADPH + H+ + MK-9 <=> NADP + MKH2-9
  quinone reductase, rxn36812; EC 1.6.5.2; MetaCyc NQOR-RXN; also called DT-diaphorase; NAD(P)H dehydrogenase; NAD(P)H dehydrogenase (quinone); NAD(P)H menadione reductase
NADH + H+ + MK-9 <=> NAD + MKH2-9
  quinone reductase, rxn36813; EC 1.6.5.2; MetaCyc NQOR-RXN; also called DT-diaphorase; NAD(P)H dehydrogenase; NAD(P)H dehydrogenase (quinone); NAD(P)H menadione reductase
NADPH + MK-9(H2 <=> NADP + H+ + MKH2-9
  quinone reductase, rxn36814; EC 1.6.5.2; MetaCyc NQOR-RXN; also called DT-diaphorase; NAD(P)H dehydrogenase; NAD(P)H dehydrogenase (quinone); NAD(P)H menadione reductase; not balanced as written (CI:2)
NADH + MK-9(H2 <=> NAD + H+ + MKH2-9
  quinone reductase, rxn36815; EC 1.6.5.2; MetaCyc NQOR-RXN; also called DT-diaphorase; NAD(P)H dehydrogenase; NAD(P)H dehydrogenase (quinone); NAD(P)H menadione reductase; not balanced as written (CI:2)
NADPH + H+ + MK-10 <=> NADP + MKH2-10
  quinone reductase, rxn36816; EC 1.6.5.2; MetaCyc NQOR-RXN; also called DT-diaphorase; NAD(P)H dehydrogenase; NAD(P)H dehydrogenase (quinone); NAD(P)H menadione reductase
NADH + H+ + MK-10 <=> NAD + MKH2-10
  quinone reductase, rxn36817; EC 1.6.5.2; MetaCyc NQOR-RXN; also called DT-diaphorase; NAD(P)H dehydrogenase; NAD(P)H dehydrogenase (quinone); NAD(P)H menadione reductase
NADPH + H+ + MK-11 <=> NADP + MKH2-11
  quinone reductase, rxn36818; EC 1.6.5.2; MetaCyc NQOR-RXN; also called DT-diaphorase; NAD(P)H dehydrogenase; NAD(P)H dehydrogenase (quinone); NAD(P)H menadione reductase
NADH + H+ + MK-11 <=> NAD + MKH2-11
  quinone reductase, rxn36819; EC 1.6.5.2; MetaCyc NQOR-RXN; also called DT-diaphorase; NAD(P)H dehydrogenase; NAD(P)H dehydrogenase (quinone); NAD(P)H menadione reductase
NADPH + H+ + MK-12 <=> NADP + MKH2-12
  quinone reductase, rxn36820; EC 1.6.5.2; MetaCyc NQOR-RXN; also called DT-diaphorase; NAD(P)H dehydrogenase; NAD(P)H dehydrogenase (quinone); NAD(P)H menadione reductase
NADH + H+ + MK-12 <=> NAD + MKH2-12
  quinone reductase, rxn36821; EC 1.6.5.2; MetaCyc NQOR-RXN; also called DT-diaphorase; NAD(P)H dehydrogenase; NAD(P)H dehydrogenase (quinone); NAD(P)H menadione reductase
NADPH + H+ + MK-13 <=> NADP + MKH2-13
  quinone reductase, rxn36822; EC 1.6.5.2; MetaCyc NQOR-RXN; also called DT-diaphorase; NAD(P)H dehydrogenase; NAD(P)H dehydrogenase (quinone); NAD(P)H menadione reductase
NADH + H+ + MK-13 <=> NAD + MKH2-13
  quinone reductase, rxn36823; EC 1.6.5.2; MetaCyc NQOR-RXN; also called DT-diaphorase; NAD(P)H dehydrogenase; NAD(P)H dehydrogenase (quinone); NAD(P)H menadione reductase
NADPH + H+ + Plastoquinone A <=> NADP + Plastoquinol-9
  quinone reductase, rxn36824; EC 1.6.5.2; MetaCyc NQOR-RXN, RXN-12303; also called DT-diaphorase; NAD(P)H dehydrogenase; NAD(P)H dehydrogenase (quinone); NAD(P)H menadione reductase
NADH + H+ + Plastoquinone A <=> NAD + Plastoquinol-9
  quinone reductase, rxn36825; EC 1.6.5.2; MetaCyc NQOR-RXN, RXN-12303; also called DT-diaphorase; NAD(P)H dehydrogenase; NAD(P)H dehydrogenase (quinone); NAD(P)H menadione reductase
NADH + H+ + Demethylphylloquinone <=> NAD + 3-phytyl-1,4-naphtoquinol
  quinone reductase, rxn36827; EC 1.6.5.2; MetaCyc NQOR-RXN; also called DT-diaphorase; NAD(P)H dehydrogenase; NAD(P)H dehydrogenase (quinone); NAD(P)H menadione reductase
NADPH + H+ + Decylubiquinone => NADP + Decylubiquinol
  quinone reductase, rxn36828; EC 1.6.5.2; dG'0 -15.5 +/- 0.4 kcal/mol (eQuilibrator); MetaCyc NQOR-RXN; also called DT-diaphorase; NAD(P)H dehydrogenase; NAD(P)H dehydrogenase (quinone); NAD(P)H menadione reductase
NADH + H+ + Decylubiquinone => NAD + Decylubiquinol
  quinone reductase, rxn36829; EC 1.6.5.2; dG'0 -15.5 +/- 0.4 kcal/mol (eQuilibrator); MetaCyc NQOR-RXN; also called DT-diaphorase; NAD(P)H dehydrogenase; NAD(P)H dehydrogenase (quinone); NAD(P)H menadione reductase
NADPH + Decylubiquinone => NADP + 3 H+ + ubiquinol-2
  quinone reductase, rxn36830; EC 1.6.5.2; MetaCyc NQOR-RXN; also called DT-diaphorase; NAD(P)H dehydrogenase; NAD(P)H dehydrogenase (quinone); NAD(P)H menadione reductase; not balanced as written (CI:4)
NADH + Decylubiquinone => NAD + 3 H+ + ubiquinol-2
  quinone reductase, rxn36831; EC 1.6.5.2; MetaCyc NQOR-RXN; also called DT-diaphorase; NAD(P)H dehydrogenase; NAD(P)H dehydrogenase (quinone); NAD(P)H menadione reductase; not balanced as written (CI:4)
NADPH + 5 H+ + ubiquinone-2 => NADP + Decylubiquinol
  quinone reductase, rxn36832; EC 1.6.5.2; MetaCyc NQOR-RXN; also called DT-diaphorase; NAD(P)H dehydrogenase; NAD(P)H dehydrogenase (quinone); NAD(P)H menadione reductase; not balanced as written (CI:-4)
NADH + 5 H+ + ubiquinone-2 => NAD + Decylubiquinol
  quinone reductase, rxn36833; EC 1.6.5.2; MetaCyc NQOR-RXN; also called DT-diaphorase; NAD(P)H dehydrogenase; NAD(P)H dehydrogenase (quinone); NAD(P)H menadione reductase; not balanced as written (CI:-4)
NADP + Geranylhy droquinone => NADPH + 5 H+ + 2-methyl-3-(3-methyl-2-butenyl)naphthoquinone
  quinone reductase, rxn36834; EC 1.6.5.2; MetaCyc NQOR-RXN; also called DT-diaphorase; NAD(P)H dehydrogenase; NAD(P)H dehydrogenase (quinone); NAD(P)H menadione reductase; not balanced as written (CI:-4)
NAD + Geranylhy droquinone => NADH + 5 H+ + 2-methyl-3-(3-methyl-2-butenyl)naphthoquinone
  quinone reductase, rxn36835; EC 1.6.5.2; MetaCyc NQOR-RXN; also called DT-diaphorase; NAD(P)H dehydrogenase; NAD(P)H dehydrogenase (quinone); NAD(P)H menadione reductase; not balanced as written (CI:-4)
NADP + 2-Octaprenyl-6-methoxy-1,4-benzoquinol => NADPH + 7 H+ + chlorobiumquinone
  quinone reductase, rxn36836; EC 1.6.5.2; MetaCyc NQOR-RXN; also called DT-diaphorase; NAD(P)H dehydrogenase; NAD(P)H dehydrogenase (quinone); NAD(P)H menadione reductase; not balanced as written (CI:-6)
NAD + 2-Octaprenyl-6-methoxy-1,4-benzoquinol => NADH + 7 H+ + chlorobiumquinone
  quinone reductase, rxn36837; EC 1.6.5.2; MetaCyc NQOR-RXN; also called DT-diaphorase; NAD(P)H dehydrogenase; NAD(P)H dehydrogenase (quinone); NAD(P)H menadione reductase; not balanced as written (CI:-6)
NADPH + H+ + coenzyme-Q7 => NADP + ubiquinol(7)
  quinone reductase, rxn36838; EC 1.6.5.2; MetaCyc NQOR-RXN; also called DT-diaphorase; NAD(P)H dehydrogenase; NAD(P)H dehydrogenase (quinone); NAD(P)H menadione reductase
NADH + H+ + coenzyme-Q7 => NAD + ubiquinol(7)
  quinone reductase, rxn36839; EC 1.6.5.2, 1.6.5.3; MetaCyc NQOR-RXN; also called Complex I dehydrogenase; DT-diaphorase; NAD(P)H dehydrogenase; NAD(P)H dehydrogenase (quinone)
NADPH + H+ + Ubiquinone-9 => NADP + ubiquinol(9)
  quinone reductase, rxn36840; EC 1.6.5.2; MetaCyc NQOR-RXN, RXN0-271; also called DT-diaphorase; NAD(P)H dehydrogenase; NAD(P)H dehydrogenase (quinone); NAD(P)H menadione reductase
NADPH + H+ + Ubidecarenone => NADP + ubiquinol(10)
  quinone reductase, rxn36841; EC 1.6.5.2; MetaCyc NQOR-RXN, RXN0-271; Rhea 61980, 61981, 61982, 61983; also called DT-diaphorase; NAD(P)H dehydrogenase; NAD(P)H dehydrogenase (quinone); NAD(P)H menadione reductase
NADPH + H+ + ubiquinone-1 => NADP + ubiquinol(1)
  quinone reductase, rxn36842; EC 1.6.5.2; dG'0 -16.2 +/- 0.5 kcal/mol (eQuilibrator); MetaCyc NQOR-RXN; also called DT-diaphorase; NAD(P)H dehydrogenase; NAD(P)H dehydrogenase (quinone); NAD(P)H menadione reductase
NADH + H+ + ubiquinone-1 => NAD + ubiquinol(1)
  quinone reductase, rxn36843; EC 1.6.5.2; dG'0 -16.2 +/- 0.5 kcal/mol (eQuilibrator); MetaCyc NQOR-RXN; also called DT-diaphorase; NAD(P)H dehydrogenase; NAD(P)H dehydrogenase (quinone); NAD(P)H menadione reductase
NADPH + delta-Tocopherol <=> NADP + H+ + 2-Methyl-6-phytylquinol
  quinone reductase, rxn36844; EC 1.6.5.2; MetaCyc NQOR-RXN; also called DT-diaphorase; NAD(P)H dehydrogenase; NAD(P)H dehydrogenase (quinone); NAD(P)H menadione reductase; not balanced as written (CI:2)
NADH + delta-Tocopherol <=> NAD + H+ + 2-Methyl-6-phytylquinol
  quinone reductase, rxn36845; EC 1.6.5.2; MetaCyc NQOR-RXN; also called DT-diaphorase; NAD(P)H dehydrogenase; NAD(P)H dehydrogenase (quinone); NAD(P)H menadione reductase; not balanced as written (CI:2)
NADPH + gamma-Tocopherol <=> NADP + H+ + 2,3-Dimethyl-5-phytylquinol
  quinone reductase, rxn36846; EC 1.6.5.2; MetaCyc NQOR-RXN; also called DT-diaphorase; NAD(P)H dehydrogenase; NAD(P)H dehydrogenase (quinone); NAD(P)H menadione reductase; not balanced as written (CI:2)
NADH + gamma-Tocopherol <=> NAD + H+ + 2,3-Dimethyl-5-phytylquinol
  quinone reductase, rxn36847; EC 1.6.5.2; MetaCyc NQOR-RXN; also called DT-diaphorase; NAD(P)H dehydrogenase; NAD(P)H dehydrogenase (quinone); NAD(P)H menadione reductase; not balanced as written (CI:2)
NADPH + H+ + ubiquinone-2 => NADP + ubiquinol-2
  quinone reductase, rxn36848; EC 1.6.5.2; MetaCyc NQOR-RXN; also called DT-diaphorase; NAD(P)H dehydrogenase; NAD(P)H dehydrogenase (quinone); NAD(P)H menadione reductase
NADPH + H+ + Ubiquinone-6 <=> NADP + QH2
  quinone reductase, rxn36849; EC 1.6.5.2; MetaCyc NQOR-RXN; also called DT-diaphorase; NAD(P)H dehydrogenase; NAD(P)H dehydrogenase (quinone); NAD(P)H menadione reductase; not balanced as written (MI:C:-20/H:-32)
NADH + H+ + ubiquinone-2 => NAD + ubiquinol-2
  quinone reductase, rxn36850; EC 1.6.5.2; MetaCyc NQOR-RXN; also called DT-diaphorase; NAD(P)H dehydrogenase; NAD(P)H dehydrogenase (quinone); NAD(P)H menadione reductase
NADH + H+ + Ubiquinone-6 => NAD + Ubiquinol-6
  quinone reductase, rxn36851; EC 1.6.5.2, 1.6.5.3, 1.6.5.9; MetaCyc NQOR-RXN, RXN0-5330-YEAST; BiGG NADH2-u6m; also called Complex I dehydrogenase; DT-diaphorase; NAD(P)H dehydrogenase; NAD(P)H dehydrogenase (quinone); obsolete duplicate of rxn09523
NADPH + H+ + 2-Hexaprenyl-3-methyl-6-methoxy-1,4-benzoquinone => NADP + 2-hexaprenyl-3-methyl-6-methoxy-1,4-benzoquinol
  quinone reductase, rxn36852; EC 1.6.5.2; MetaCyc NQOR-RXN; also called DT-diaphorase; NAD(P)H dehydrogenase; NAD(P)H dehydrogenase (quinone); NAD(P)H menadione reductase; obsolete duplicate of rxn36779
NADH + H+ + 2-Hexaprenyl-3-methyl-6-methoxy-1,4-benzoquinone => NAD + 2-hexaprenyl-3-methyl-6-methoxy-1,4-benzoquinol
  quinone reductase, rxn36853; EC 1.6.5.2; MetaCyc NQOR-RXN; also called DT-diaphorase; NAD(P)H dehydrogenase; NAD(P)H dehydrogenase (quinone); NAD(P)H menadione reductase; obsolete duplicate of rxn36780
NADPH + H+ + 2-Hexaprenyl-6-methoxy-1,4-benzoquinone => NADP + 2-methoxy-6-all trans-hexaprenyl-2-methoxy-1,4-benzoquinol
  quinone reductase, rxn36854; EC 1.6.5.2; MetaCyc NQOR-RXN; also called DT-diaphorase; NAD(P)H dehydrogenase; NAD(P)H dehydrogenase (quinone); NAD(P)H menadione reductase; obsolete duplicate of rxn36781
NADH + H+ + 2-Hexaprenyl-6-methoxy-1,4-benzoquinone => NAD + 2-methoxy-6-all trans-hexaprenyl-2-methoxy-1,4-benzoquinol
  quinone reductase, rxn36855; EC 1.6.5.2; MetaCyc NQOR-RXN; also called DT-diaphorase; NAD(P)H dehydrogenase; NAD(P)H dehydrogenase (quinone); NAD(P)H menadione reductase; obsolete duplicate of rxn36782
NADPH + H+ + Vitamin K1 <=> NADP + Phytonadiol
  quinone reductase, rxn36856; EC 1.6.5.2; MetaCyc NQOR-RXN, RXN0-271; also called DT-diaphorase; NAD(P)H dehydrogenase; NAD(P)H dehydrogenase (quinone); NAD(P)H menadione reductase; obsolete duplicate of rxn36783
NADH + H+ + Vitamin K1 <=> NAD + Phytonadiol
  quinone reductase, rxn36857; EC 1.6.5.2; KEGG R03816; MetaCyc NQOR-RXN; also called DT-diaphorase; NAD(P)H dehydrogenase; NAD(P)H dehydrogenase (quinone); NAD(P)H menadione reductase
NADPH + p-Benzosemiquinone <=> NADP + Quinol
  quinone reductase, rxn36858; EC 1.6.5.2; MetaCyc NQOR-RXN; also called DT-diaphorase; NAD(P)H dehydrogenase; NAD(P)H dehydrogenase (quinone); NAD(P)H menadione reductase; not balanced as written (CI:1); obsolete duplicate of rxn36784
NADH + p-Benzosemiquinone <=> NAD + Quinol
  quinone reductase, rxn36859; EC 1.6.5.2; MetaCyc NQOR-RXN; also called DT-diaphorase; NAD(P)H dehydrogenase; NAD(P)H dehydrogenase (quinone); NAD(P)H menadione reductase; not balanced as written (CI:1); obsolete duplicate of rxn36785
NADPH + beta-Tocopherol <=> NADP + H+ + 2,3-Dimethyl-5-phytylquinol
  quinone reductase, rxn36860; EC 1.6.5.2; MetaCyc NQOR-RXN; also called DT-diaphorase; NAD(P)H dehydrogenase; NAD(P)H dehydrogenase (quinone); NAD(P)H menadione reductase; not balanced as written (CI:2); obsolete duplicate of rxn36786
NADH + beta-Tocopherol <=> NAD + H+ + 2,3-Dimethyl-5-phytylquinol
  quinone reductase, rxn36861; EC 1.6.5.2; MetaCyc NQOR-RXN; also called DT-diaphorase; NAD(P)H dehydrogenase; NAD(P)H dehydrogenase (quinone); NAD(P)H menadione reductase; not balanced as written (CI:2); obsolete duplicate of rxn36787
NADPH + H+ + 2-decaprenyl-6-methoxy-1,4-benzoquinone => NADP + 2-methoxy-6-all trans-decaprenyl-2-methoxy-1,4-benzoquinol
  quinone reductase, rxn36862; EC 1.6.5.2; MetaCyc NQOR-RXN; also called DT-diaphorase; NAD(P)H dehydrogenase; NAD(P)H dehydrogenase (quinone); NAD(P)H menadione reductase; obsolete duplicate of rxn36788
NADH + H+ + 2-decaprenyl-6-methoxy-1,4-benzoquinone => NAD + 2-methoxy-6-all trans-decaprenyl-2-methoxy-1,4-benzoquinol
  quinone reductase, rxn36863; EC 1.6.5.2; MetaCyc NQOR-RXN; also called DT-diaphorase; NAD(P)H dehydrogenase; NAD(P)H dehydrogenase (quinone); NAD(P)H menadione reductase; obsolete duplicate of rxn36789
NADPH + H+ + 2-nonaprenyl-6-methoxy-1,4-benzoquinone => NADP + 2-methoxy-6-all trans-nonaprenyl-2-methoxy-1,4-benzoquinol
  quinone reductase, rxn36864; EC 1.6.5.2; MetaCyc NQOR-RXN; also called DT-diaphorase; NAD(P)H dehydrogenase; NAD(P)H dehydrogenase (quinone); NAD(P)H menadione reductase; obsolete duplicate of rxn36790
NADH + H+ + 2-nonaprenyl-6-methoxy-1,4-benzoquinone => NAD + 2-methoxy-6-all trans-nonaprenyl-2-methoxy-1,4-benzoquinol
  quinone reductase, rxn36865; EC 1.6.5.2; MetaCyc NQOR-RXN; also called DT-diaphorase; NAD(P)H dehydrogenase; NAD(P)H dehydrogenase (quinone); NAD(P)H menadione reductase; obsolete duplicate of rxn36791
NADPH + H+ + 2-nonaprenyl-3-methyl-6-methoxy-1,4-benzoquinone => NADP + 2-nonaprenyl-3-methyl-6-methoxy-1,4-benzoquinol
  quinone reductase, rxn36866; EC 1.6.5.2; MetaCyc NQOR-RXN; also called DT-diaphorase; NAD(P)H dehydrogenase; NAD(P)H dehydrogenase (quinone); NAD(P)H menadione reductase; obsolete duplicate of rxn36792
NADH + H+ + 2-nonaprenyl-3-methyl-6-methoxy-1,4-benzoquinone => NAD + 2-nonaprenyl-3-methyl-6-methoxy-1,4-benzoquinol
  quinone reductase, rxn36867; EC 1.6.5.2; MetaCyc NQOR-RXN; also called DT-diaphorase; NAD(P)H dehydrogenase; NAD(P)H dehydrogenase (quinone); NAD(P)H menadione reductase; obsolete duplicate of rxn36793